Fibrinogen (Fbrinogen [platelet alpha granule lumen])
Signalling relations curated in SPIKE. Organism: Homo sapiens.
a blood-borne glycoprotein comprised of three pairs of nonidentical polypeptide chains. Following vascular injury, fibrinogen is cleaved by thrombin to form fibrin which is the most abundant component of blood clots

- Complex with members: FGA, FGG, FGB